2 reactions in ModelSEED biochemistry, ordered through shared intermediates.

1. NADH + O2 + H+ + o-Dichlorobenzene => NAD + 1,2-dichlorobenzene dihydrodiol
  RXN-9878.c, rxn25906; EC 1.14.12.f
2. NAD + 1,2-dichlorobenzene dihydrodiol <=> NADH + H+ + 3,4-dichlorocatechol
  RXN-9879.c, rxn25907

The MetaCyc pathway above is 1,2-dichlorobenzene degradation.
Classes: Chlorobenzene Degradation; Chloroaromatic Compound Degradation; Chlorinated Compound Degradation; Aromatic Compound Degradation; Degradation/Utilization/Assimilation